Organism: Homo sapiens
General function: Involved in voltage-gated calcium channel activity
Specific function: The beta subunit of voltage-dependent calcium channels contributes to the function of the calcium channel by increasing peak calcium current, shifting the voltage dependencies of activation and inactivation, modulating G protein inhibition and controlling the alpha-1 subunit membrane targeting
Domains: Guanylate_kin (PF00625), VGCC_beta4Aa_N (PF12052)

Associated metabolites:
Calcium; Verapamil; Nimodipine (PMID 20334460, 20335610, 19844625, 20661350, 17705883); O-Desmethylverapamil (D-702) (PMID 19125880)

Gene Ontology:
Function: transmembrane transporter activity; voltage-gated calcium channel activity; calcium channel activity; cation channel activity; ion channel activity; ion transmembrane transporter activity; substrate-specific transmembrane transporter activity; transporter activity
Process: ion transport; cation transport; transport; establishment of localization; di-, tri-valent inorganic cation transport; divalent metal ion transport; calcium ion transport

References:
PMID 14702039, PMID 15489334, PMID 18083107, PMID 7557998, PMID 12181424, PMID 8119293

Protein: Voltage-dependent L-type calcium channel subunit beta-3 (gene CACNB3, UniProt P54284, HMDBP07501, locus 12q13); also called CAB3, Calcium channel voltage-dependent subunit beta 3